Pathway: fatty acid biosynthesis
Organism: Borreliella burgdorferi (strain ZS7) (Borrelia burgdorferi)

Class: Lipid metabolism

Member: Acyl carrier protein, gene acpP (BbuZS7_0725), UniProt B7J0F1
  Location: Cytoplasm
  Function: Carrier of the growing fatty acid chain in fatty acid biosynthesis.
  Evidence for the pathway: by sequence model
